# Baculoviridae DNA-dependent RNA polymerase subunit LEF-4
KEGG ortholog K21243
Symbol: LEF-4
EC: 2.7.7.50

[Functional classification]
KEGG Orthology (KO) > Brite Hierarchies > Viral protein families > Viral proteins
Enzymes > 2. Transferases > 2.7  Transferring phosphorus-containing groups > 2.7.7  Nucleotidyltransferases > 2.7.7.50  mRNA guanylyltransferase
Viral proteins > dsDNA viruses > Autographa californica nuclear polyhedrosis virus

[References]
Passarelli AL and Miller LK. Identification of genes encoding late expression factors located between 56.0 and 65.4 map units of the Autographa californica nuclear polyhedrosis virus genome. Virology 197:704-14 (1993) PMID:8249293
Gross CH and Shuman S. RNA 5'-triphosphatase, nucleoside triphosphatase, and guanylyltransferase activities of baculovirus LEF-4 protein. J Virol 72:10020-8 (1998) PMID:9811740
